Thiamine diphosphate biosynthesis in Cutibacterium acnes (strain DSM 16379 / KPA171202) (Propionibacterium acnes)

Class: Cofactor biosynthesis

Member: Thiazole synthase, gene thiG (PPA0519), UniProt Q6AAE4, EC 2.8.1.10
  [ThiS sulfur-carrier protein]-C-terminal-Gly-aminoethanethioate + 2-iminoacetate + 1-deoxy-D-xylulose 5-phosphate = [ThiS sulfur-carrier protein]-C-terminal Gly-Gly + 2-[(2R,5Z)-2-carboxy-4-methylthiazol-5(2H)-ylidene]ethyl phosphate + 2 H2O + H(+) [RHEA:26297]
  Location: Cytoplasm
  Function: Catalyzes the rearrangement of 1-deoxy-D-xylulose 5-phosphate (DXP) to produce the thiazole phosphate moiety of thiamine. Sulfur is provided by the thiocarboxylate moiety of the carrier protein ThiS. In vitro, sulfur can be provided by H(2)S.
  Evidence for the pathway: by sequence model

Sub-pathway: 4-methyl-5-(2-phosphoethyl)-thiazole from 5-(2-hydroxyethyl)-4-methylthiazole
Step 1 of 1: Hydroxyethylthiazole kinase, gene thiM (PPA0885), UniProt Q6A9C5, EC 2.7.1.50
  5-(2-hydroxyethyl)-4-methylthiazole + ATP = 4-methyl-5-(2-phosphooxyethyl)-thiazole + ADP + H(+) [RHEA:24212]
  Cofactors: Mg(2+)
  Function: Catalyzes the phosphorylation of the hydroxyl group of 4-methyl-5-beta-hydroxyethylthiazole (THZ).
  Evidence for the pathway: by sequence model
